Pathway figure: Hypoxia downregulates PPARG via an ERK 1/2-NFKB-Nox4- dependent mechanism in human pulmonary artery smooth muscle cells
Paper: Hypoxia downregulates PPARγ via an ERK 1/2-NF-κB-Nox4- dependent mechanism in human pulmonary artery smooth muscle cells. Xianghuai Lu, et al. Free Radic Biol Med. ;63:151-160. PMC3729594, F7
Possible Homo sapiens genes, matched automatically to the figure's text: HMOX2, MAPK3, MAPK1

Caption: The findings in the current study support a signaling pathway wherein hypoxia activates ERK1/2 and increases NF-κB p65 levels and activity. Our previous work demonstrated that hypoxia stimulated p65 binding to and activation of the Nox4 promoter []. The current findings demonstrate that hypoxia-induced Nox4 activity contributes to reductions in PPARγ and activation of NF-κB. Hypoxia-induced inhibition of PPARγ expression may further enhance NF-κB p65 activation leading to a feed forward cycle of increased Nox4 and decreased PPARγ expression and activity. ERK1/2 and NF-κB p65 may also directly inhibit PPARγ expression and activity. As a consequence of hypoxia exposure, the balance between NF-κB and PPARγ signaling becomes dysregulated resulting in the generation of H2O2 which promotes pathological pulmonary vascular wall cell proliferation, vascular remodeling, and PH. Interventions that interrupted this hypoxic signaling cascade are depicted in italicized text.
